Methane metabolism in an unnamed organism
Subsystem of iKS1317 (BioModels BIOMD0000001087), a genome-scale metabolic model of an unnamed organism. It holds 24 reactions and 33 genes.
The model assigns no subsystems; reactions are grouped by the KEGG pathway of their KEGG reaction, so a group may be only a fragment of its pathway.

- Formaldehyde + H2O + Nicotinamide adenine dinucleotide -> Formate + 2 H+ + Nicotinamide adenine dinucleotide - reduced in the cytoplasm. aldehyde dehydrogenase (formaldehyde, NAD) (EC 1.2.1.46), encoded by 2SCD60.21c [SCO4055].
- Formate + Nicotinamide adenine dinucleotide -> CO2 + Nicotinamide adenine dinucleotide - reduced in the cytoplasm. formate dehydrogenase (EC 1.17.1.9), encoded by SC4B5.11c [SCO6561].
- ATP + Dihydroxyacetone -> ADP + Dihydroxyacetone phosphate + H+ in the cytoplasm. dihydroxyacetone kinase (EC 2.7.1.29), encoded by SCF55.04c [SCO0580].
- D-Fructose 1,6-bisphosphate <-> Dihydroxyacetone phosphate + Glyceraldehyde 3-phosphate in the cytoplasm. fructose-bisphosphate aldolase (EC 4.1.2.13), encoded by SCO3649 or agaY [SCO5852].
- L-Malate + Nicotinamide adenine dinucleotide <-> H+ + Nicotinamide adenine dinucleotide - reduced + Oxaloacetate in the cytoplasm. malate dehydrogenase (EC 1.1.1.37), encoded by SCO4827.
- ATP + (R)-Glycerate -> D-Glycerate 2-phosphate + ADP + H+ in the cytoplasm. glycerate kinase (EC 2.7.1.165), encoded by SC6G10.18 [SCO2145] or SC9C7.02 [SCO6466].
- D-Glycerate 2-phosphate <-> H2O + Phosphoenolpyruvate in the cytoplasm. enolase (EC 4.2.1.11), encoded by eno [SCO3096] or eno [SCO7638].
- CO2 + H2O + Phosphoenolpyruvate -> H+ + Oxaloacetate + Phosphate in the cytoplasm. phosphoenolpyruvate carboxylase (EC 4.1.1.31), encoded by SCO3127.
- D-Glycerate 2-phosphate <-> 3-Phospho-D-glycerate in the cytoplasm. phosphoglycerate mutase (EC 5.4.2.11, 5.4.2.12), encoded by SCO2576 or gpmA [SCO4209] or SC1A2.27c. [SCO6818].
- 3-Phospho-D-glycerate + Nicotinamide adenine dinucleotide -> 3-Phosphohydroxypyruvate + H+ + Nicotinamide adenine dinucleotide - reduced in the cytoplasm. phosphoglycerate dehydrogenase (EC 1.1.1.95), encoded by SCO3478 or SCO5515.
- 3-Phosphohydroxypyruvate + L-Glutamate -> 2-Oxoglutarate + O-Phospho-L-serine in the cytoplasm. phosphoserine transaminase (EC 2.6.1.52), encoded by SCD19.21c [SCO4366].
- H2O + O-Phospho-L-serine -> Phosphate + L-Serine in the cytoplasm. phosphoserine phosphatase (L-serine) (EC 3.1.3.3), encoded by SCI28.02 [SCO1808] or SCO3691.
- L-Serine + 5,6,7,8-Tetrahydrofolate -> Glycine + H2O + 5,10-Methylenetetrahydrofolate in the cytoplasm. glycine hydroxymethyltransferase (EC 2.1.2.1), encoded by glyA [SCO4837] or glyA [SCO5470] or SCO5364.
- Acetate + ATP <-> Acetyl phosphate + ADP in the cytoplasm. acetate kinase (EC 2.7.2.1), encoded by SCO5424.
- Acetyl-CoA + Phosphate <-> Acetyl phosphate + Coenzyme A in the cytoplasm. phosphotransacetylase (EC 2.3.1.8), encoded by SCO5425.
- Acetate + ATP + Coenzyme A -> Acetyl-CoA + AMP + Diphosphate in the cytoplasm. acetyl-CoA synthetase (EC 6.2.1.1), encoded by SCO3563 or SC2G5.16 [SCO6195].
- ATP + H2O + Pyruvate -> AMP + 2 H+ + Phosphoenolpyruvate + Phosphate in the cytoplasm. Pyruvate,water dikinase (EC 2.7.9.2), encoded by SCJ12.20 [SCO0208].
- 3-(4-Hydroxyphenyl)pyruvate + 4-(1-D-Ribitylamino)-5-aminouracil + 2 S-Adenosyl-L-methionine + H2O <-> 2 5'-Deoxyadenosine + 7,8-Didemethyl-8-hydroxy-5-deazariboflavin + 2 H+ + 2 L-Methionine + Ammonium + Oxalate in the cytoplasm. 4-hydroxyphenylpyruvate:5-amino-6-(D-ribitylamino)uracil 4-hydroxybenzyltransferase (EC 2.5.1.77), encoded by fbiC [SCO4429].
- 7,8-Didemethyl-8-hydroxy-5-deazariboflavin + (2S)-Lactyl-2-diphospho-5'-guanosine <-> Coenzyme F420-0 + GMP + 2 H+ in the cytoplasm. (2S)-lactyl-2-diphospho-5'-guanosine:7,8-didemethyl-8-hydroxy-5-deazariboflavin lactylphosphotransferase (EC 2.7.8.28), encoded by SCE34.17 [SCO3036].
- Coenzyme F420-0 + L-Glutamate + GTP <-> Coenzyme F420-1 + GDP + Phosphate in the cytoplasm. L-glutamate:coenzyme F420-0 ligase (GDP-forming) (EC 6.3.2.31), encoded by SCE34.18 [SCO3037].
- Coenzyme F420-1 + L-Glutamate + GTP <-> Coenzyme F420 + GDP + Phosphate in the cytoplasm. L-glutamate:coenzyme F420-1 ligase (GDP-forming) (EC 6.3.2.34), encoded by SCE34.18 [SCO3037].
- (2S)-2-Phospholactate + GTP + 2 H+ <-> (2S)-Lactyl-2-diphospho-5'-guanosine + Diphosphate in the cytoplasm. GTP:2-phospho-L-lactate guanylyltransferase (EC 2.7.7.68), encoded by SC7A1.01c [SCO5557a].
- D-Fructose 1,6-bisphosphate + H2O -> D-Fructose 6-phosphate + Phosphate in the cytoplasm. fructose-bisphosphatase (EC 3.1.3.11), encoded by glpX [SCO5047].
- ATP + D-Fructose 6-phosphate -> ADP + D-Fructose 1,6-bisphosphate + H+ in the cytoplasm. phosphofructokinase (EC 2.7.1.11), encoded by SCO5426 or SCO2119 or SCO1214.

Genes: 2SCD60.21c, SCF55.04c, SC4B5.11c, SCO3127, SCO4827, glyA, SCO5364, SC6G10.18, SC9C7.02, SCO3478, SCO5515, SCD19.21c, SCI28.02, SCO3691, eno, SCO3649, agaY, glpX, SCO5426, SCO2119, SCO1214, SCO2576, gpmA, SC1A2.27c., SCO5424, SCO3563, SC2G5.16, SCO5425, SCJ12.20, fbiC, SCE34.17, SC7A1.01c, SCE34.18